Reaction: Cytochromes-D + H2O = Cytochromes-D-Reduced + O2
Not balanced or not checked.
Compounds:
- Cytochromes-D (MNXM507438; seedM:cpd26792), C34H32FeN4O6*, charge 0, SMILES [*][Fe]123N4C5=CC6=C(C=C)C(C)=C([CH+]C7=[N+]1C(=CC1=C(CCC(=O)[O-])C(C)=C(C=C4C(C=C)=C5C)N12)[C@](O)(CCC(=O)[O-])[C@@]7(C)O)N63
- H2O (WATER; mnx:WATER), H2O, charge 0, SMILES [H]O[H]
- Cytochromes-D-Reduced (MNXM726788; seedM:cpd26793), C34H32FeN4O6*, charge -2, SMILES [*][Fe-2]123N4C5=CC6=C(C=C)C(C)=C([CH+]C7=[N+]1C(=CC1=C(CCC(=O)[O-])C(C)=C(C=C4C(C=C)=C5C)N12)[C@](O)(CCC(=O)[O-])[C@@]7(C)O)N63
- O2 (MNXM735438; chebi:15379), O2, charge 0, SMILES O=O

The same reaction in each source database:
- ModelSEED: O2 + 2 H+ + Cytochromes-D-Reduced = H2O + Cytochromes-D

Names: CYTD-OX-RXN.c

Source identifiers: ModelSEED rxn19354
MetaNetX MNXR175383
